isococlaurine + S-adenosyl-L-methionine = 7-O-methylcoclaurine + S-adenosyl-L-homocysteine + H(+)
Rhea reaction RHEA:80691

Left side:
- isococlaurine [(RS)-isococlaurinium]: CHEBI:231628; formula C17H20NO3, charge 1; SMILES COc1cc2c(cc1O)CC[NH2+]C2Cc1ccc(O)cc1
- S-adenosyl-L-methionine [S-adenosyl-L-methionine zwitterion]: CHEBI:59789; formula C15H23N6O5S, charge 1; SMILES C[S+](CC[C@H]([NH3+])C(=O)[O-])C[C@H]1O[C@@H](n2cnc3c(N)ncnc32)[C@H](O)[C@@H]1O
Right side:
- 7-O-methylcoclaurine [(RS)-7-O-methylcoclaurinium]: CHEBI:231629; formula C18H22NO3, charge 1; SMILES COc1cc2c(cc1OC)C(Cc1ccc(O)cc1)[NH2+]CC2
- S-adenosyl-L-homocysteine [S-adenosyl-L-homocysteine zwitterion]: CHEBI:57856; formula C14H20N6O5S, charge 0; SMILES Nc1ncnc2c1ncn2[C@@H]1O[C@H](CSCC[C@H]([NH3+])C(=O)[O-])[C@@H](O)[C@H]1O
- H(+) [hydron]: CHEBI:15378; formula H, charge 1; SMILES [H+]
Reaction SMILES (left to right): COC1=CC2=C(C=C1O)CC[NH2+]C2CC1=CC=C(O)C=C1.C[S+](CC[C@H]([NH3+])C(=O)[O-])C[C@H]1O[C@@H](N2C=NC3=C2N=CN=C3N)[C@H](O)[C@@H]1O>>COC1=CC2=C(C=C1OC)C(CC1=CC=C(O)C=C1)[NH2+]CC2.NC1=NC=NC2=C1N=CN2[C@@H]1O[C@H](CSCC[C@H]([NH3+])C(=O)[O-])[C@@H](O)[C@H]1O.[H+]
Status: approved, chemically balanced.
Cross-references: MetaCyc RXN-20170

Literature: PMID:20061395
